Organisms with evidence: not recorded in this copy
Source: MetaCyc

Steps:
1. reaction without a stored equation (EC 3.1.3)
2. reaction without a stored equation
3. reaction without a stored equation

This is the pathway 1-(sn-glycero-1-phospho)-1D-myo-inositol biosynthesis

Identifier: PWY-8429
Synonyms: GPI biosynthesis
Pathway class: Organic Solute Biosynthesis
Expected taxonomic range: Archaea
